MNXR205736: reaction in the MetaNetX namespace

Reaction: queuine (MNXM1104274) + tRNA-Guanine (MNXM1563853) = tRNA-Queuine (MNXM1563855) + guanine (MNXM733114)
Mass and charge balanced.
Compounds:
- queuine (MNXM1104274; chebi:17433), C12H15N5O3, charge 0, SMILES NC1=NC2=C(C(=O)N1)C(CN[C@H]1C=C[C@H](O)[C@@H]1O)=CN2
- tRNA-Guanine (MNXM1563853; vmhM:M03084), C20H30N5O20P3*2, charge 0, SMILES [*][C@@H]1O[C@H](COP(=O)(O)O[C@H]2[C@@H](O)[C@H](N3C=NC4=C3N=C(N)NC4=O)O[C@@H]2COP(=O)(O)O[C@H]2[C@@H](O)[C@H]([*])O[C@@H]2COP(=O)(O)O)[C@@H](O)[C@H]1O
- tRNA-Queuine (MNXM1563855; vmhM:M03086), C27H40N5O22P3*2, charge 0, SMILES [*][C@@H]1O[C@H](COP(=O)(O)O[C@H]2[C@@H](O)[C@H](N3C=C(CN[C@H]4C=C[C@H](O)[C@@H]4O)C4=C3N=C(N)NC4=O)O[C@@H]2COP(=O)(O)O[C@H]2[C@@H](O)[C@H]([*])O[C@@H]2COP(=O)(O)O)[C@@H](O)[C@H]1O
- guanine (MNXM733114; chebi:16235), C5H5N5O, charge 0, SMILES NC1=NC2=C(N=CN2)C(=O)N1

The same reaction in each source database:
- VMH HMR_9518: Guanine + tRNA-Queuine => Queuine + tRNA-Guanine
